Reaction: NADP(+) (MNXM5) + dehydroabietadienol (MNXM738350) = NADPH (MNXM738702) + Palustradienal (MNXM7620)
Not balanced or not checked.
Compounds:
- NADP(+) (MNXM5; chebi:58349), C21H25N7O17P3, charge -3, SMILES NC(=O)C1=CC=C[N+]([C@@H]2O[C@H](COP(=O)([O-])OP(=O)([O-])OC[C@H]3O[C@@H](N4C=NC5=C4N=CN=C5N)[C@H](OP(=O)([O-])[O-])[C@@H]3O)[C@@H](O)[C@H]2O)=C1
- dehydroabietadienol (MNXM738350; metacycM:CPD-8722), C20H30O, charge 0, SMILES CC(C)C1=CC=C2C(=C1)CCC1[C@](C)(CO)CCC[C@]21C
- NADPH (MNXM738702; chebi:57783), C21H26N7O17P3, charge -4, SMILES NC(=O)C1=CN([C@@H]2O[C@H](COP(=O)([O-])OP(=O)([O-])OC[C@H]3O[C@@H](N4C=NC5=C4N=CN=C5N)[C@H](OP(=O)([O-])[O-])[C@@H]3O)[C@@H](O)[C@H]2O)C=CC1
- Palustradienal (MNXM7620; chebi:81595), C20H30O, charge 0, SMILES CC(C)C1=CC2=C(CC1)[C@@]1(C)CCC[C@@](C)(C=O)[C@@H]1CC2

The same reaction in each source database:
- ModelSEED: NADP + H+ + dehydroabietadienol = NADPH + Palustradienal

Names: alcohol dehydrogenase [NAD(P)+]; ALCOHOL-DEHYDROGENASE-NADP+-RXN.c.metaexp.CPD-8716_CPD-8722_NADP_NADPH; alcohol dehydrogenase [NAD(P)]; alcohol:NAD(P)+ oxidoreductase; aldehyde reductase (NADPH/NADH); retinal reductase; alcohol dehydrogenase [NAD(P)(+)]
EC numbers: 1.1.1.71 (alcohol dehydrogenase [NAD(P)(+)])
Source identifiers: ModelSEED rxn36284
MetaNetX MNXR181610
